# molybdopterin molybdotransferase
KEGG ortholog K03750
Symbol: moeA
EC: 2.10.1.1

## Reactions catalysed
  Adenylated molybdopterin + Molybdate <=> Molybdoenzyme molybdenum cofactor + AMP + H2O (R09735)

## Pathways
  Folate biosynthesis (map00790)
  Metabolic pathways (map01100)
  Biosynthesis of cofactors (map01240)

## Modules
  Molybdenum cofactor biosynthesis, GTP => molybdenum cofactor (M00880)

## Functional classification
  Enzymes > 2. Transferases > 2.10  Transferring molybdenum- or tungsten-containing groups > 2.10.1  Molybdenumtransferases or tungstentransferases with sulfide groups as acceptors > 2.10.1.1  molybdopterin molybdotransferase

## Genes in model organisms
  Escherichia coli K-12 MG1655: moeA
  Bacillus subtilis subsp. subtilis 168: moeA
  Mycobacterium tuberculosis H37Rv: moeA2, moeA1
  Pseudomonas aeruginosa PAO1: moeA2, moeA1
  Synechocystis sp. PCC 6803: moeA

## Cross-references
  COG: COG0303
  GO: 0061599

## References
  Nichols JD and Rajagopalan KV. In vitro molybdenum ligation to molybdopterin using purified components. J Biol Chem 280:7817-22 (2005) doi:10.1074/jbc.M413783200
